Organism: Lactobacillus brevis ATCC 367
Source: RegPrecise 3
Regulator type: RNA regulatory element
Size: 2 genes in 2 operons
Method: comparative genomics reconstruction; positions are relative to the first gene's start codon

Regulated operons:
- trpS. Element: AGACTAACGATAAAA... at -223 (score 68). Genes: trpS (LVIS_0448): Tryptophanyl-tRNA synthetase (EC 6.1.1.2) ## type 2.
- oppA. Element: AAACAAACCATTGAA... at -376 (score 99.7). Genes: oppA (LVIS_0057): Oligopeptide ABC transporter, periplasmic oligopeptide-binding protein OppA (TC 3.A.1.5.1).

Regulon: T-box(Trp) regulon
Biological process: Amino acid metabolism
Effector: Trp-tRNA
Regulator family: RF00230
Regulog: T-box(Trp) - Lactobacillaceae
